Automatic matches of the figure's words to Homo sapiens gene names (unchecked): HBEGF, GAB2, SRC, RHO, SMAD2, SMAD3, APC, CTNNB1, ROCK1, ROCK2, MTOR, PTEN, CD44, EGFR, NOTCH1

Caption: Diagram depicting the mechanism of CR involving multiple signaling pathways. J2 feeders are able to produce ECM components such as collagen, laminin, glycoproteins and interstitial procollagens to facilitate primary cell attachment. J2 feeders also secrete diffusible factors such as HGF and HBEGF which may result in activation of receptors of MET, EGFR, HER2 and VEGFR. As a result, the STAT, MAPK and PI3K/AKT signaling pathways may be further stimulated,. The activated HGF–MET signals also lead to increased phosphorylation of GAB2 and STAT6, but the subsequent function is not clear. The inhibition of P53 pathway is found critical for CR cells to invade apoptosis. Moreover, Y27632 as a ROCK inhibitor is associated with the suppression of TGF-β/SMAD pathway as well as proteins of P27, PTEN, MLC and MYPT. CR condition is also capable of triggering the non-classical pathway of β-catenin via increasing PP2Ac activity. In addition, most CR cells have increased expression of stem cell markers such as CD44 and P63, enhanced hTERT activity, and inactivated pRB/P16. The consequence of CR on primary cells is the promotion of proliferation, acceleration of cell cycle progression, suppression of apoptosis and differentiation and maintenance of stem cell properties.
Paper: Conditional reprogramming: next generation cell culture. Xiaoxiao Wu, et al. Acta Pharm Sin B. 2020 Aug;10(8):1360-1381. PMC7488362, F2
Pathway figure: Diagram depicting the mechanism of CR involving multiple signaling pathways
